MNXR99812: Beta-N-acetylglucosaminylglycopeptide beta-1,4-galactosyltransferase, Golgi

Reaction: UDP (MNXM1102128) + Keratan sulfate II biosynthesis, precursor 7 (MNXM12020) = UDP-alpha-D-galactose (MNXM1104754) + Keratan sulfate II biosynthesis, precursor 6 (MNXM12018)
Not balanced or not checked.

The same reaction in each source database:
- BiGG G14T20g (Beta-N-acetylglucosaminylglycopeptide beta-1,4-galactosyltransferase, Golgi): H+ + Keratan sulfate II biosynthesis, precursor 7 + UDP C9H11N2O12P2 = UDPgalactose + Keratan sulfate II biosynthesis, precursor 6
